GabR regulon
Serratia proteamaculans 568, RegPrecise 3

Biological process: Gamma-aminobutyrate utilization
Effector: Gamma-aminobutyric acid
Regulator family: GntR/MocR
Regulator locus tag: Spro_4307
Regulog: GabR - Enterobacteriales
Regulator type: Transcription factor
Size: 2 genes in 1 operons
Method: comparative genomics reconstruction; positions are relative to the first gene's start codon

Regulated operons:
Operon gabT-Spro_4305
  Site: TTGGATCC-(15)-CTGGCTCT-(7)-AGGGCCAC at -128 (score 12.7)
  gabT (Spro_4306): Gamma-aminobutyrate:alpha-ketoglutarate aminotransferase (EC 2.6.1.19)
  Spro_4305: Succinate-semialdehyde dehydrogenase [NADP+] (EC 1.2.1.16)
